AscJ, Short-chain dehydrogenase/reductase (MITE MITE0000382; uniprot A0A455R5K2, genpept BBF25320.1)

Organism: Acremonium egyptiacum
Cluster: ascofuranone (MIBiG BGC0001924)
Cofactors: NADP

Reaction 1: oxidation. Oxidizes intermediate meroterpenoid in the ascofuranone biosynthetic pathway, leading to mature ascofuranone.
  CC(=CCc1c([O-])c(Cl)c(C)c(C=O)c1O)CCC=C(C)C1C[C@H](O)C(C)(C)O1 => CC(=CCc1c([O-])c(Cl)c(C)c(C=O)c1O)CCC=C(C)C1CC(=O)C(C)(C)O1 (Converts Ascofuranol to Ascofuranone by oxidation.)
  reaction SMARTS: [#6]-[#6](-[#6]-[#6]-[#6]=[#6](-[#6]1-[#8]-[#6](-[#6])(-[#6])-[#6@@](/[#8])-[#6]-1)-[#6])=[#6]-[#6]-[#6]1:[#6](-[#8]):[#6](-[#6]=[#8]):[#6](-[#6]):[#6](-[Cl]):[#6]:1-[#8;-]>>[#6]1(-[#8;-]):[#6](-[#6]-[#6]=[#6](-[#6])-[#6]-[#6]-[#6]=[#6](-[#6]2-[#8]-[#6](-[#6])(-[#6])-[#6](=[#8])-[#6]-2)-[#6]):[#6](-[#8]):[#6](-[#6]=[#8]):[#6](-[#6]):[#6]:1-[Cl]
  Rhea 63112, EC 1.1.99
  evidence: In vitro assay, Knock-out studies; doi:10.1073/pnas.1819254116

References: doi:10.1073/pnas.1819254116